Aromatase, induction leads to Increased, circulating estrogen levels
Key event relationship 3436, AOP-Wiki
Upstream event: Aromatase, induction
Downstream event: Increased, circulating estrogen levels

Taxa (evidence): Vertebrates
Life stages: All life stages
Sex: Unspecific

Part of:
- Aromatase induction leading to estrogen receptor alpha activation via increased estradiol (AOP 561)

Evidence collection:
Description for KER is based on literature and books on the topic.

Biological plausibility:
The biological plausibility of the current KERs is related to the physiological role of aromatase in estrogen metabolism. Aromatase plays a central role in steroidogenesis by converting androgens to estrogens (Mendelson et al., 1985; Thompson and Siiteri, 1974; Simpson and Santen, 2015). It converts, through aromatization, androstenedione and testosterone to estrone (E1) and estradiol (E2), respectively. Aromatase is physiologically expressed in gonads and in many extra-gonadal tissues.
Increased expression or activity of aromatase thus could increase the circulating levels of estrogens (E1, E2).

Empirical evidence:
Not investigated in detail.
Association of obesity with the development of endometrial cancer in women (Reeves et al., 2007). This association has been well established and follows a dose-response relationship, with the incidence of endometrial cancer increasing as body mass index (BMI) increases (WCRF and AICR. 2013. Continuous Update Project Report. Food: Nutrition, Physical Activity, and the Prevention of Endometrial Cancer. Available at: http://www.dietandcancerreport.org).
Essentiality
Direct evidence
- Aromatase knock out mice (ArKO mice). Female ArKO mice at 9 weeks of age displayed underdeveloped external genitalia and uteri. Ovaries contained numerous follicles with abundant granulosa cells and evidence of antrum formation that appeared arrested before ovulation. No corpora lutea were present. Additionally, the stroma was hyperplastic with structures that appeared to be atretic follicles. Development of the mammary glands approximated that of a prepubertal female. Whereas serum estradiol levels were at the limit of detection, testosterone levels were elevated, as were the levels of follicle-stimulating hormone and luteinizing hormone (Fisher et al., 1998).
- Aromatase inhibitors (e.g., letrozole, anastrozole and exemestane) used to treat breast cancer in postmenopausal women (not investigated in detail)

References:
Fisher CR, Graves KH, Parlow AF and Simpson ER, 1998. Characterization of mice deficient in aromatase (ArKO) because of targeted disruption of the cyp19 gene. Proc Natl Acad Sci U S A, 95:6965-6970. doi: 10.1073/pnas.95.12.6965
Mendelson CR, Wright EE, Evans CT, Porter JC and Simpson ER, 1985. Preparation and characterization of polyclonal and monoclonal antibodies against human aromatase cytochrome P-450 (P-450AROM), and their use in its purification. Arch Biochem Biophys, 243:480-491. doi: 10.1016/0003-9861(85)90525-9
Reeves GK, Pirie K, Beral V, Green J, Spencer E and Bull D, 2007. Cancer incidence and mortality in relation to body mass index in the Million Women Study: cohort study. BMJ, 335:1134. doi: 10.1136/bmj.39367.495995.AE
WCRF and AICR, online. Continuous Update Project Report. Food: Nutrition, Physical Activity, and the Prevention of Endometrial Cancer. Available online: https://www.wcrf.org/diet-activity-and-cancer/